Organism: Homo sapiens
Source: DisGeNet, disease

Members (3):
1. ABCC8, GCK, KCNJ11

Category: Hyperinsulinemic hypoglycemia, familial, 1